# CTSL
Organism: Homo sapiens
Modification: cleavage
Protein name: Procathepsin L

Substrates and sites (the sources may list a subunit or partner of the modifying enzyme):
- BGLAP: Gly58 [SIGNOR; PMID 9076588]
- CUX1: Gln643 [HPRD; PMID 15099520]; Ser747 [HPRD; PMID 15099520]; Ser755 [HPRD; PMID 15099520]